GRIK2 (glutamate receptor, ionotropic, kainate 2)
Signalling relations curated in SPIKE. Organism: Homo sapiens.

Interacts with: LRSAM1 (Y2H) [PMID 16169070]; GPAA1 (Y2H) [PMID 16169070]; GOLM1 (Y2H) [PMID 16169070]